Reaction: 2-Aminobenzoyl-AButylglycineKAG-3-nitrotyrosine + H2O <-> 2-Aminobenzoyl-AButylglycineK + AG-3-nitrotyrosine (SABIO-RK)

Streptococcus pyogenes: streptopain (EC 3.4.22.10), speB (P0C0J0). Source: Substrate specificity of the streptococcal cysteine protease (PMID 11553627).
  2-Aminobenzoyl-AButylglycineKAG-3-nitrotyrosine + H2O => 2-Aminobenzoyl-AButylglycineK + AG-3-nitrotyrosine
  values for wildtype, pH 7.0: kcat/Km(2-Aminobenzoyl-AButylglycineKAG-3-nitrotyrosine) 640 M^-1 s^-1